Pathway figure: Darpp-32 and Its Truncated Variant t-Darpp Have Antagonistic Effects on Breast Cancer Cell Growth and Herceptin Resistance
Paper: Darpp-32 and Its Truncated Variant t-Darpp Have Antagonistic Effects on Breast Cancer Cell Growth and Herceptin Resistance. Long Gu, et al. PLoS One. 2009;4(7):e6220. PMC2704867, Figure 5
Candidate Homo sapiens genes, from OCR of the figure and alias matching: PTEN, PDK2, PDK1, EGFR

Caption: Several intracellular changes, including down-regulation of PKA-RIIα, PKIγ and PTG (green arrows) and up-regulation of t-Darpp (red arrow) work coordinately to enhance PKA activity. PKA, in turn, either activates the PI3K/Akt pathway (possibly through EGFR or the p85 regulatory subunit of PI3K) or promotes sustained phospho-Akt levels by activating the PP-1 inhibitory activity of Darpp-32. This activity is stimulated via a phosphorylation event at Thr-34, which is absent from t-Darpp. A second phosphorylation event, at Thr-75, activates Darpp-32 as a PKA inhibitor. We speculate that t-Darpp may interfere with this PKA inhibition via a dominant negative mechanism. Dashed lines indicate activities that are down-regulated in BT/HerR cells relative to BT474 cells. Question marks indicate hypothetical pathways that are activated in BT/HerR cells. All other pathways represent well established activities associated with the indicated proteins and enzymes. Abbreviations not already cited: PDK1/2, 3-phosphoinositide-dependent kinase-1/2; Pten, phosphatase and tensin homologue deleted in chromosome 10; PIP2, phosphatidylinositol-4,5-bisphosphate; PIP3, phosphatidylinositol-3,4,5-trisphosphate.
